Text mining of the figure suggests these Homo sapiens genes: JUN, HMOX1, MAPK8, MAPK9, MAPK10, NGF, BBC3

Caption: Schematic layout depicting that NGF defends neuroblastoma against cell death triggered by Aβ25–35 via suppression of ROS–JNK/c‐Jun pathway activation through the Nrf2/HO‐1 pathway. NGF increases Nrf2 nuclear translocation and promotes expression of HO‐1. NGF decreases ROS concentration, which impairs the stimulation of the JNK/c‐Jun signaling pathway and results in a decrease in apoptosis.
Paper: NGF protects neuroblastoma cells against β‐amyloid‐induced apoptosis via the Nrf2/HO‐1 pathway. Rui Su, et al. FEBS Open Bio. 2019 Dec;9(12):2063-2071. PMC6886293, Figure 7
Pathway figure: Schematic layout depicting that NGF defends neuroblastoma against cell death triggered by AB25–35 via suppression of ROS–JNK/c‐Jun pathway activation through the Nrf2/HO‐1 pathway
